# Interferon alpha receptor-ligand complex, IFNA4 variant
Organism: Homo sapiens
Complex Portal accession: CPX-5998
Also called: Type I IFN receptor-ligand complex; Interferon alpha beta receptor-ligand complex; IFNAR complex; Type I interferon receptor-ligand complex
Assembly: Heterotrimer

Receptor-ligand complex whose formation is triggered in response to viruses, bacteria or microbial nucleic acids to engage downstream signalling pathways that activate innate and adaptive immune responses. Following complex assembly TYK2 (P29597) and/or members of the JAK family of tyrosine-protein kinases are activated by reciprocal transphosphorylation. Subsequently, they phosphorylate several tyrosine residues in the membrane-distal, intracellular domains of IFNAR1 and IFNAR2, which, in turn, recruit further effector proteins that propagate downstream signalling.

Properties: There are three different types of IFNs (I–III), and the type I IFNs are the largest family. It can be divided into five classes (IFN-alpha, beta, epsilon, kappa and omega), of which IFN-alpha can be further divided into 12 subtypes (IFNA1,2,4,5,6,7,8,10,14,16,17,21). IFNAR1 and IFNAR2 are present as monomers at the plasma membrane of unstimulated cells. Upon stimulus induction (e.g. viral infection), type I IFNs bind IFNAR1 and IFNAR2 triggering the formation of an active signalling complex.

Gene Ontology: type I interferon signaling pathway (GO:0060337); type I interferon receptor activity (GO:0004905); cellular response to virus (GO:0098586); protein tyrosine kinase activity (GO:0004713)

Components:
1. IFNA4 (Interferon alpha-4, UniProt P05014), 1 copy
2. IFNAR1 (Interferon alpha/beta receptor 1, UniProt P17181), 1 copy
3. IFNAR2 (Interferon alpha/beta receptor 2, UniProt P48551), 1 copy

Evidence: biological system reconstruction evidence based on paralogy evidence used in manual assertion (ECO:0005546)
References: PMID 30936491, PMID 23046138